Complex: Titin-Telethonin complex
Organism: Homo sapiens
Complex Portal accession: CPX-101
Also called: Titin-Tcap complex
Assembly: Heterotrimer

The complex between the N-terminus of the giant sarcomeric filament protein titin with the Z-disk ligand, telethonin is believed to anchor titin in the Z-disk of the skeletal and cardiac sarcomere. The extensive interactions between the two proteins indicate that Telethonin provides a 'bridge' that anchors the ends of two different Titin molecules to the Z disk. There is evidence that Telethonin binding to Titin might be essential for the initial assembly, stabilization and functional integrity of the Titin filament and hence important for muscle contraction relaxation in mature myofibrils.

Properties: The N-terminus of Titin comprising of Z1 and Z2 IgG-like domains is assembled into an antiparallel sandwich complex with the titin-binding domain of telethonin with a 2:1 stoichiometry. Telethonin has a pseudosymmetric structure which mediates a palindromic arrangement of two Titin filaments. This arrangement is unique, previously found only in palindromic or pseudopalindromic protein-DNA complexes. Structural and binding evidence suggests that telethonin might act as a Titin-Titin crosslinker, indicating the binding is very tight. It is believed that the Titin N-terminus-Telethonin complex forms a core that interacts with several ligands both inside and outside the sarcomeric Z disk, including MLP, sAnkyrin, the beta subunit of the minK potassium channel , gamma-filamin/ABP-L, alpha actinin and the telethonin binding protein of the Z disk (FATZ).

Gene Ontology: titin-telethonin complex (GO:1990733); skeletal muscle contraction (GO:0003009); muscle filament sliding (GO:0030049); cardiac muscle contraction (GO:0060048); sarcomere organization (GO:0045214); cardiac myofibril assembly (GO:0055003); FATZ binding (GO:0051373); ion channel binding (GO:0044325); actinin binding (GO:0042805); structural constituent of muscle (GO:0008307)

Components:
- TCAP (Telethonin, UniProt O15273), 1 copy
- TTN (Titin, UniProt Q8WZ42), 2 copies

PDB structures: 1ya5, 2f8v
Evidence: physical interaction evidence used in manual assertion (ECO:0000353); intact:EBI-15794928
References: PMID 16407954, PMID 16713295